Organism: Homo sapiens
Source: DisGeNet, disease

Members (99):
- ABAT, ABCC2, ACAT1, ACHE, ADORA2A, ADRA1B, AGT, ALAD, ALPL, APEX1, APOE, ATP7A, BCHE, BDNF, CAT, CCK, CDKL5, CHAT, CHRM1, CHRNA3, CHRNA4, CHRNA5, CHRNA7, CHRNB4, CLU, CNNM2, CNR1, CRH, CYP11A1, DRD1, DRD2, DRD3, FAAH, FGF2, FOS, FOXG1, GABRA5, GAD2, GAMT, GHRL, GNB3, GRIK1, HCN1, HTR1A, HTR1B, IDH2, IFNB1, IL1B, IL6, IMPA1
- INS, KCNA2, KCNJ11, KCNQ2, LEP, LETM1, MECP2, MIB1, MPDZ, MT3, NGF, NGFR, NOS1, NOS2, NPY, NRP2, OPRK1, OPRM1, OXT, PAM, PDYN, PIGM, PLPPR1, PNKP, POLG, POMC, PRKCD, PTGS2, PVALB, RBFOX1, REST, SIGMAR1, SLC12A5, SLC17A7, SLC1A1, SLC2A1, SLC30A1, SLC6A1, SLC6A2, SLC8A1, SLC8A3, SOD2, SST, SSTR2, SYN2, TCF4, TRH, TSC1, TSC2

Category: Jacksonian Seizure